Pathway figure: Exacerbation of AD pathology through gradual dysregulation of p53-induced adaptive responses
Paper: The pleiotropic role of p53 in functional/dysfunctional neurons: focus on pathogenesis and diagnosis of Alzheimer’s disease. Giulia Abate, et al. Alzheimers Res Ther. 2020;12:160. PMC7712978, F1
Automatic matches of the figure's words to Mus musculus gene names (unchecked): Ad, Atm, Tigar

Caption: Exacerbation of AD pathology through gradual dysregulation of p53-induced adaptive responses. Upon chronic exposure to mild/subacute stress, p53 becomes activated through ROS or through the induction of DNA damage sensing genes, such as ATM kinase. Following p53 activation, several antioxidant genes (e.g., TIGAR, MnSOD, and PGC-1α) are upregulated to subsequently restore cellular damage. In the AD brain, levels of ATM are strongly upregulated. However, there appears to be a defect in the downstream canonical p53 pathway, as p53-induced adaptive responses are progressively dysregulated during the continuum of the disease, exacerbating AD pathology. AD, Alzheimer’s disease; ATM, ataxia-telangiectasia mutated; MnSOD, manganese superoxide dismutase; PGC-1α, peroxisome proliferator-activated receptor-c coactivator-1a; TIGAR, TP53-induced glycolysis regulatory phosphatase; ROS, reactive oxygen species
